Reaction: 2 2,2',6,6'-Tetranitro-4,4'-azoxytoluene + 4 H2O = 4 4-hydroxylamino-2,6-dinitrotoluene + O2
Mass and charge balanced.
Compounds:
- 2,2',6,6'-Tetranitro-4,4'-azoxytoluene (MNXM1364130; seedM:cpd15119), C14H10N6O9, charge 0, SMILES CC1=C([N+](=O)[O-])C=C(N=[N+]([O-])C2=CC([N+](=O)[O-])=C(C)C([N+](=O)[O-])=C2)C=C1[N+](=O)[O-]
- H2O (WATER; mnx:WATER), H2O, charge 0, SMILES [H]O[H]
- 4-hydroxylamino-2,6-dinitrotoluene (MNXM1803; chebi:20408), C7H7N3O5, charge 0, SMILES CC1=C([N+](=O)[O-])C=C(NO)C=C1[N+](=O)[O-]
- O2 (MNXM735438; chebi:15379), O2, charge 0, SMILES O=O

The same reaction in each source database:
- ModelSEED: O2 + 4 4-Hydroxylamino-2,6-dinitrotoluene = 4 H2O + 2 2,2',6,6'-Tetranitro-4,4'-azoxytoluene

Names: R08020

Source identifiers: ModelSEED rxn11690
MetaNetX MNXR196112
